Bacillus subtilis 168: enzymatic reactions outside pathways, EC 2.8

Source: BsubCyc

Reactions:
- N6-(3-methylbut-2-en-1-yl)-adenosine37 in tRNA + 2 S-adenosyl-L-methionine + a sulfurated [sulfur carrier] <=> 2-methylthio-N6-dimethylallyladenosine37 in tRNA + S-adenosyl-L-homocysteine + L-methionine + 5'-deoxyadenosine + an unsulfurated [sulfur carrier] + H+ (EC 2.8.4.3; RXN0-5063)
   enzyme: tRNA methylthiolase, encoded by ymcB (BSU17010)
- a 3-oxo acid + succinyl-CoA <=> a 2,3,4-saturated 3-oxoacyl-CoA + succinate (EC 2.8.3.5; 3-OXOACID-COA-TRANSFERASE-RXN)
   enzyme: succinyl CoA:3-oxoacid CoA-transferase, encoded by scoB (BSU38980) + scoA (BSU38990)
- 9-mercaptodethiobiotin <=> 2 H+ + biotin (EC 2.8.1.6; RXN-5985)
   enzyme: biotin synthase, encoded by bioB (BSU30200)
- succinyl-CoA + acetoacetate <=> succinate + acetoacetyl-CoA (EC 2.8.3.5; RXNI-2)
   enzyme: succinyl CoA:3-oxoacid CoA-transferase, encoded by scoB (BSU38980) + scoA (BSU38990)
- a sulfurated [sulfur carrier] + dethiobiotin <=> 9-mercaptodethiobiotin + an unsulfurated [sulfur carrier] + H+ (EC 2.8.1.6; RXN-5984)
   enzyme: biotin synthase, encoded by bioB (BSU30200)
